Automatic matches of the figure's words to Homo sapiens gene names (unchecked): STAG1, RAD21, E2F4, MDM2, BUB1, BUB3, PCNA, CDC25A, CDK7, CDK2, MYT1, CDC45, SKP2, E2F1, CD14, CDC7, DBF4

Caption: . Signaling pathway analysis of proteins involved in the cell cycle. Red stars indicate three of the proteins of interest (GADD45β, MCM5 and YWHAH) identified in this study.
Paper: GADD45β, an anti-tumor gene, inhibits avian leukosis virus subgroup J replication in chickens. Xinheng Zhang, et al. Oncotarget. 2016 Oct 18;7(42):68883-68893. PMC5356597, F3
Pathway figure: GADD45B, an anti-tumor gene, inhibits avian leukosis virus subgroup J replication in chickens
